ulapualide A
Oryctolagus cuniculus, Comparative Toxicogenomics Database, MeSH C085516

Ulapualide A binds to protein:
- ACTA1 (PMID 14612571)
